Drug: Endrysone (USAN/INN)
KEGG drug D03995

## Properties
- Formula: C22H30O3
- Exact mass: 342.2195
- Mol weight: 342.47

## Efficacy
- Anti-inflammatory (topical, ophthalimic)

## Cross-references
- CAS: 35100-44-8
- PubChem: 47205976
- LigandBox: D03995
- J-GLOBAL: J17.551J
